Organism: Homo sapiens

Ligands in cell-cell communication lists:
- TNFSF4 (Tumor necrosis factor ligand superfamily member 4): listed by Baccin 2019 (via LIANA), CellChatDB (via LIANA), CellChatDB v2, CellPhoneDB (via LIANA), CellPhoneDB v5, CellTalkDB, Cellinker (via LIANA), ConnectomeDB2025, EMBRACE (via LIANA), Guide to Pharmacology (via LIANA), HPMR (via LIANA), ICELLNET (via LIANA), ICELLNET v2, Kirouac 2010 (via LIANA), LIANA consensus, LRdb, NicheNet v1, NicheNet v2, OmniPath ligrecextra, Pavlicev 2017, Qiao 2014, Ramilowski 2015, connectomeDB2020, iTALK; OX40 signalling; secreted signaling; KEGG: hsa04060; Signaling by Tumor necrosis factor; ligand-receptor; Checkpoint: TNF; plasma membrane ligand; inferred from the human pair; literature supported; stimulation; checkpoint; PMID 11239407, 12134113, 9488716, 8076595, 16905106
- Sodium: listed by MetaLinksDB; metabolite inhibition; score 800
- Sulfate: listed by MetaLinksDB; metabolite binding; score 800
- Tumor necrosis factor (ligand) superfamily, member 4 (TNFSF4 / OX40L): listed by Kirouac 2010

Receptor: TNFRSF4
Protein name: Tumor necrosis factor receptor superfamily member 4